Diagram of IL-17 signaling pathway and PI3K/Akt signaling pathway of KEGG analysis, the target of intersection between P
Elucidating the Multi-Target Anti-Pruritic Mechanism of Polygonatum odoratum via Integrated Network Pharmacology, Molecular Simulations, and GEO Dataset Validation. Jiabei Chen, et al. Curr Issues Mol Biol. 2026 Apr;48(4). PMC13115042, F4

Diagram of IL-17 signaling pathway and PI3K/Akt signaling pathway of KEGG analysis, the target of intersection between P. odoratum and pruritus. (A) P. odoratum interacts with pruritus target KEGG to analyze the cancer pathway of potential targets, and (B) P. odoratum interacts with pruritus target KEGG to analyze the PI3K/Akt signaling pathway of potential targets. The red part indicates the target of P. odoratum’s action

Possible Homo sapiens genes, matched automatically to the figure's text: CD4, APP, BOLL, TH, CCL2, CXCL1, USP25, RHEB, TSC2, BCR, PTEN, BRCA1, BAD
